Relations of Homo sapiens RNF32-DT in Comparative Toxicogenomics Database, through Pathway Commons
Gene-to-gene relations here were derived automatically, often by joining two papers through a shared chemical. They need not mean that one gene acts on the other.

RNF32-DT has its expression controlled by NOG [PMID 27188386].
RNF32-DT is affected by 17beta-estradiol [PMID 31614463]; Aflatoxin B2 alpha [PMID 30157460]; N-Nitrosopyrrolidine [PMID 32234424]; O-methyleugenol [PMID 32234424]; aflatoxin B1 [PMID 30157460, 32234424]; atrazine [PMID 22378314]; benzo[a]pyrene [PMID 27901495, 32234424]; benzo[e]pyrene [PMID 30157460]; diazinon [PMID 22964155]; dorsomorphin [PMID 27188386]; hydrogen peroxide [PMID 20044591]; mercury dibromide [PMID 27188386]; methapyrilene [PMID 30157460]; methylmercury chloride [PMID 28001369]; p-chloromercuribenzoic acid [PMID 27188386]; phenylmercury acetate [PMID 27188386]; trichostatin A [PMID 24935251]; valproic acid [PMID 28001369, 29154799]; vorinostat [PMID 27188386].